Pathway: chorismate biosynthesis
Organism: Rhodococcus erythropolis (strain PR4 / NBRC 100887)

Class: Metabolic intermediate biosynthesis

Sub-pathway: chorismate from D-erythrose 4-phosphate and phosphoenolpyruvate
Step 2 of 7: 3-dehydroquinate synthase, gene aroB (RER_29930), UniProt C0ZZB6, EC 4.2.3.4
  7-phospho-2-dehydro-3-deoxy-D-arabino-heptonate = 3-dehydroquinate + phosphate [RHEA:21968]
  Cofactors: Co(2+), Zn(2+), NAD(+)
  Location: Cytoplasm
  Evidence for the pathway: by sequence model
Step 5 of 7: Shikimate kinase, gene aroK (RER_29920), UniProt C0ZZB5, EC 2.7.1.71
  shikimate + ATP = 3-phosphoshikimate + ADP + H(+) [RHEA:13121]
  Cofactors: Mg(2+)
  Location: Cytoplasm
  Function: Catalyzes the specific phosphorylation of the 3-hydroxyl group of shikimic acid using ATP as a cosubstrate.
  Evidence for the pathway: by sequence model
Step 6 of 7: 3-phosphoshikimate 1-carboxyvinyltransferase, gene aroA (RER_21820), UniProt C0ZX05, EC 2.5.1.19
  3-phosphoshikimate + phosphoenolpyruvate => 5-O-(1-carboxyvinyl)-3-phosphoshikimate + phosphate [RHEA:21256]
  Location: Cytoplasm
  Evidence for the pathway: by sequence model
